Pyraflufen-ethyl
KEGG compound C18554

Properties:
- Formula: C15H13Cl2F3N2O4
- Exact mass: 412.0204
- Mol weight: 413.17

Classification:
- Pesticides > Pesticides > Herbicides > Pyrazole herbicides

Cross-references:
- CAS: 129630-19-9
- PubChem: 124489228
- ChEBI: 81828
